Organism: Pediculus humanus subsp. corporis (Body louse)

Sub-pathway: L-methionine from S-methyl-5-thio-alpha-D-ribose 1-phosphate
Step 5 of 6: Acireductone dioxygenase, gene Phum_PHUM616140, UniProt E0W481, EC 1.13.11.54, 1.13.11.53
  1,2-dihydroxy-5-(methylsulfanyl)pent-1-en-3-one + O2 = 4-methylsulfanyl-2-oxobutanoate + formate + 2 H(+) [RHEA:24504]
  1,2-dihydroxy-5-(methylsulfanyl)pent-1-en-3-one + O2 = 3-(methylsulfanyl)propanoate + CO + formate + 2 H(+) [RHEA:14161]
  Cofactors: Fe(2+), Ni(2+)
  Location: Cytoplasm. Nucleus
  Evidence for the pathway: by sequence model

Pathway: L-methionine biosynthesis via salvage pathway (amino-acid biosynthesis) in Pediculus humanus subsp. corporis (Body louse).
